Causal activity model. Organism: Mus musculus.

1. activity of Dnmt1 [PMID 29117290]
   is causally upstream of or within, positive effect (+) step 2 (epigenetic programming of gene expression) [PMID 29117290]
2. epigenetic programming of gene expression
   part of: negative regulation of gene expression [PMID 29117290]

Gene products: Dnmt1

Model: Dnmt in methylation (mouse)